7,8-dihydropterin-6-ylmethyl-1-(4-aminophenyl)-1-deoxy-D-ribitol 5'-phosphate (cpd15847) in ModelSEED biochemistry

formula C18H23N6O8P, charge -2, mass 482.0

BiGG dhadrp

Formed in:
- 7,8-dihydropterin-6-ylmethyl-4-(B-D-ribofuranosyl) aminobenzene 5'-phosphate + coenzyme ferredoxin 420-2 (reduced) <=> 7,8-dihydropterin-6-ylmethyl-1-(4-aminophenyl)-1-deoxy-D-ribitol 5'-phosphate + coenzyme ferredoxin 420-2 (oxidized) (rxn10552)
Consumed in:
- H2O + 7,8-dihydropterin-6-ylmethyl-1-(4-aminophenyl)-1-deoxy-D-ribitol 5'-phosphate <=> Phosphate + 7,8-dihydropterin-6-ylmethyl-1-(4-aminophenyl)-1-deoxy-D-ribitol (rxn10545)